7-carboxy-3-oxoheptanoyl-coa (cpd16651) in ModelSEED biochemistry

formula C9H10O3, charge 0, mass 166.0

Formed in:
- NAD + H+ + 7-carboxy-3-hydroxyheptanoyl-coa <=> NADH + 7-carboxy-3-oxoheptanoyl-coa (rxn12259)
Consumed in:
- CoA + 7-carboxy-3-oxoheptanoyl-coa <=> Acetyl-CoA + Adipyl-CoA (rxn12260)